# Gait Disorder, Sensorimotor
Organism: Homo sapiens
Source: DisGeNet, disease

Members (3):
- L1CAM, SOD1, TTC19